geraniol and geranial biosynthesis

Organisms with evidence: Vitis vinifera, Zea mays, Cinnamomum tenuipile, Ocimum basilicum, Perilla citriodora, Perilla frutescens, Zea mays
Source: PlantCyc 17.0

Steps:
1. geranyl pyrophosphate + H2O => geraniol + pyrophosphate (EC 3.1.7.11; RXN-8618)
   enzyme: geraniol synthase [Ocimum basilicum], encoded by G-10518; activated by Mn2+; evidence: PMID 14657409. Note: A cDNA clone was isolated from peltate glands of basil (Ocimum basilicum). The cDNA was recombinantly expressed in E.coli. The protein is a homodimer and both the recombinant protein and the native protein possessed the same enzymatic activity. The protein was shown to catalyze exclusively the conversion of geranyl diphosphate into geraniol and is localized to the peltate gland cells.
   enzyme: geranyl diphosphate diphosphatase [Setaria italica], encoded by Seita.7G233500
   enzyme: geraniol synthase [Cinnamomum tenuipile], encoded by GES; evidence: PMID 15680985. Note: A cDNA encoding a geraniol synthase was isolated from young leaves of Cinnamomum tenuipilum, which has a geraniol chemotype. The gene was heterologously expressed in E. coli. Crude extract of the recombinant bacteria were shown to catalyze the formation of monoterpenes. Other substrates ((2E,6E)-farnesyl pyrophosphate and prenyl pyrophosphate plus 3-methylbut-3-en-1-yl pyrophosphate did not lead to substantial product formation). The partially purified recombinant protein was shown to catalyze the conversion of geranyl pyrophosphate into geraniol only. Enzyme activity requires divalent cations such as Mg2+ or Mn2+, the optimum concentrations of which were assessed at 10 and 0.5 mM, respectively.
   enzyme: E-geraniol synthase [Perilla citriodora], encoded by PcTps-EK; evidence: PMID 17187833. Note: A cDNA clone was isolated from young leaves of Perilla citriodora with 'type EK' essential oil. The cDNA was recombinantly expressed in E.coli and the molecular weight of the protein was determined at 70.0 kDa. The nucleotide sequence of this enzyme was identical to PcTps-C geraniol synthase. This enzyme was shown to catalyze the conversion of geranyl pyrophosphate to geraniol.
   enzyme: geraniol synthase [Zea mays], encoded by TPS1; evidence: PMID 12481088. Note: The TPS1 gene was isolated from a maize EST library based on sequence similarities with terpene synthases from other species. This gene was characterized by heterologous expression in Escherichia coli where it was shown to encode a terpene synthase. The bacterial extract containing the heterologous protein was incubated in the presence of geranyl diphosphate, (2E,6E)-farnesyl diphosphate and geranylgeranyl diphosphate. The enzyme did not accept geranylgeranyl diphosphate as substrate. In the presence of (2E,6E)-farnesyl diphosphate, the enzyme produces three acyclic sesquiterpenes: (2E,6E)-farnesol (45%), (3R,6E)-nerolidol (29%) and (E)-β-farnesene (26%). In the presence of geranyl diphosphate, the enzyme produces two acyclic monoterpenes: (3R)-linalool and geraniol. A chiral analysis of linalool showed that it was almost exclusively in its (3R)-enantiomeric form. Divalent cations are required for activity. Mg2+ and Mn2+ ions gave substantial activity (the highest activity was obtained with Mg2+ at 5 mM). The respective Km values for Mg2+ and Mn2+ are 470 and 26 μM.
   enzyme: C-geranial synthase [Perilla citriodora], encoded by PcTps-C; evidence: PMID 17187833. Note: A cDNA clone was isolated from young leaves of Perilla citriodora of the 'type C' essential oil. The cDNA was recombinantly expressed in E.coli and the molecular weight of the protein was determined at 70.0 kDa. This enzyme shares 41% identity with geraniol synthase from Cinnamomum tenuipile and 33% identity with Ocimum basilicum basil geraniol synthase. This enzyme was shown to catalyze the conversion of geranyl pyrophosphate to geraniol.
   enzyme: P-geraniol synthase [Perilla frutescens], encoded by PfTps-PL; evidence: PMID 17187833. Note: A cDNA clone was isolated from young leaves of Perilla frutescens with 'type PL' essential oil. The cDNA was recombinantly expressed in E.coli and the molecular weight of the protein was determined at 69.9 kDa. The protein is similar to the nucleotide sequence of PcTps-C and differed in only 3 amino acids in the coding region and seven nucleotides in the entire sequence. The protein was shown to catalyze the conversion of geranyl pyrophosphate to geraniol.
2. NADP+ + geraniol => H+ + NADPH + geranial (EC 1.1.1.183; GERANIOL-DEHYDROGENASE-RXN)
   enzyme: geraniol dehydrogenase [Ocimum basilicum], encoded by CAD1; evidence: PMID 16150417. Note: A cDNA clone was isolated from the peltate glands of Basil Ocimum basilicum. The cDNA was recombinantly expressed in E.coli encodes a NADP+ dependent dehydrogenase and has sequence similarity to a known cinnamoyl alcohol dehydrogenase designated CAD1. The molecular weight of the protein was determined at 39.0 kDa. The protein was shown to catalyze the conversion of geraniol to geranial. CAD1 unlike GEDH1 was not able to utilize nerol as substrate. The oxidized geranial could reversibly isomerize to neral via keto-enol tautomerization. This protein was exclusively expressed only in the glands.
   enzyme: geraniol dehydrogenase [Ocimum basilicum], encoded by GEDH1; inhibited by Zn2+ (competitive); evidence: PMID 16150417. Note: A cDNA clone was isolated from peltate glands of Basil Ocimum basilicum. The cDNA encoded a gene product that has sequence similarity with CAD1 when recombinantly expressed in E.coli. The molecular weight of the protein was determined at 38.7 kDa. The protein was shown to catalyze the conversion of geraniol and nerol to geranial and neral, it was also capabale of producing nerol and oxidized cinnamoyl alcohol at 50% the rate of geraniol oxidation. GEDH1 was expressed at low levels in the glands and higher expression levels in the leaves.
3. geranial <=> neral (RXN-9193; spontaneous)

Genes (9): G-10518, Seita.7G233500, GES, PcTps-EK, TPS1, PcTps-C, PfTps-PL, CAD1, GEDH1

Identifier: PWY-5829
Pathway class: Monoterpenoid Biosynthesis
Linked pathways: geraniol -> geranyl acetate biosynthesis; geranyl pyrophosphate -> geranyl pyrophosphate biosynthesis
Expected taxonomic range: Viridiplantae
References: PMID 17683737, 15184006, 15680986, 20438135, 12481088, 17187833, 17230350, 14657409, 15680985, 16150417, 17592476

Summary:
Natural essential oils contain monoterpenes as one of their major constituents. The oil accumulates in glands found in leaves, petals and trichomes, and geraniol is an acyclic monoterpene alcohol that is found in the essential oils of Cymbopogon citratus lemon grass [PMID 17230350], Zingiber officinale ginger [PMID 11743782] and Ocimum basilicum basil [PMID 14657409]. It is also emitted from flowers of many plant species with an intense rose scent. In the camphor tree Cinnamomum tenuipile the leaves accumulate almost 86-98% geraniol in their essential oil [PMID 15680985]. geraniol decreases the acitivity of a key polyamine biosynthesis enzyme, ornithine decarboxylase which is enhanced during cancer growth. The antiproliferative properties of geraniol are based on its inhibitory effect on polyamine metabolism. The oxidation products of geraniol, geranial and neral are often found together,this mixture is also called citral which imparts the characteristic 'lemon' flavor to the oils. Citral is a valuable flavor and scent regent used extensively in food and perfume industry [PMID 16150417], geraniol is also the key precursor of nerol, citronellol and their esters. Many plant enzymes that participate in the biosynthetic pathways of oil compounds have been characterized. geraniol is synthesized from geranyl pyrophosphate and geraniol synthase (GES) enzyme catalyzing this conversion has been isolated from many species. The flavor and aroma of Solanum lycopersicum has been modified by metabolic engineering of the basil GES gene under the control of the tomato ripening specific polygalactouronase promoter and successfully increased the monoterpene content [PMID 17592476].
